tetrahydrofolate salvage from 5,10-methenyltetrahydrofolate
Source: HumanCyc, through Pathway Commons. Organism: Homo sapiens.
The pairs below are inferred automatically from reactions and complexes. Any citations are for those, not for the pair itself.

Binary relations derived from the pathway's reactions:
N(1)-(5-phospho-beta-D-ribosyl)glycinamide(1-) is consumed under control of GART [PMID 2147474, 11381136, 12450384, 18388293].
N(1)-(5-phospho-beta-D-ribosyl)glycinamide(1-) is used to produce N(2)-formyl-N(1)-(5-phospho-beta-D-ribosyl)glycinamide(2-) [PMID 2147474, 11381136, 12450384, 18388293]; tetrahydrofolyl-poly(glutamic acid) macromolecule.
GART controls production of N(2)-formyl-N(1)-(5-phospho-beta-D-ribosyl)glycinamide(2-) [PMID 2147474, 11381136, 12450384, 18388293]; tetrahydrofolyl-poly(glutamic acid) macromolecule [PMID 12450384].

Genes (1): GART
Small molecules (3): N(1)-(5-phospho-beta-D-ribosyl)glycinamide(1-); N(2)-formyl-N(1)-(5-phospho-beta-D-ribosyl)glycinamide(2-); tetrahydrofolyl-poly(glutamic acid) macromolecule